Organism: Kosmotoga olearia (strain ATCC BAA-1733 / DSM 21960 / TBF 19.5.1)

Member: Phospho-N-acetylmuramoyl-pentapeptide-transferase, gene mraY (Kole_1381), UniProt C5CDR2, EC 2.7.8.13
  UDP-N-acetyl-alpha-D-muramoyl-L-alanyl-gamma-D-glutamyl-meso-2,6-diaminopimeloyl-D-alanyl-D-alanine + di-trans,octa-cis-undecaprenyl phosphate = di-trans,octa-cis-undecaprenyl diphospho-N-acetyl-alpha-D-muramoyl-L-alanyl-D-glutamyl-meso-2,6-diaminopimeloyl-D-alanyl-D-alanine + UMP [RHEA:28386]
  Cofactors: Mg(2+)
  Location: Cell inner membrane; Multi-pass membrane protein
  Evidence for the pathway: by sequence model
Member: UDP-N-acetylglucosamine 1-carboxyvinyltransferase, gene murA (Kole_1771), UniProt C5CFW2, EC 2.5.1.7
  phosphoenolpyruvate + UDP-N-acetyl-alpha-D-glucosamine = UDP-N-acetyl-3-O-(1-carboxyvinyl)-alpha-D-glucosamine + phosphate [RHEA:18681]
  Location: Cytoplasm
  Evidence for the pathway: by sequence model

Pathway: peptidoglycan biosynthesis (cell wall biogenesis) in Kosmotoga olearia (strain ATCC BAA-1733 / DSM 21960 / TBF 19.5.1).
